Mir467a-4 (MGI:MGI:3719573)
GO-CAM causal activity model. Organism: Mus musculus.

Annotated activities:
- Mir467a-4 acts causally upstream of or within sensory perception of sound [PMID 23646144]
- Mir467a-4 acts causally upstream of or within cellular response to leukemia inhibitory factor [PMID 20439489]
- Mir467a-4 acts causally upstream of or within long-term synaptic potentiation [PMID 25858512]
- Mir467a-4 acts causally upstream of or within positive regulation of cell growth [PMID 21911408]
Other statements:
- Mir467a-4 (part of RISC complex) [PMID 23185045]